Candidate Homo sapiens genes, from OCR of the figure and alias matching: REL, MTDH, PMAIP1, RELB, RELA, TP73, NFKB2, NFKB1

Caption: Possible involvement of AEG-1 in a p53 independent apoptotic pathway. After DNA-damage the MRN complex is recruited to the DNA break. AEG-1 is activated after DNA damage by an unknown mechanism, leading to NF-κB activation. The active p65 subunit of NF-κB is required for p73 dependent Noxa gene expression, leading to apoptosis.
Paper: Expression of AEG-1 mRNA and protein in colorectal cancer patients and colon cancer cell lines. Sebastian Gnosa, et al. J Transl Med. 2012;10:109-109. PMC3464714, F7
Pathway figure: Possible involvement of AEG-1 in a p53 independent apoptotic pathway
